Pathway figure: Colorectal Cancer in Ulcerative Colitis: Mechanisms, Surveillance and Chemoprevention
Paper: Colorectal Cancer in Ulcerative Colitis: Mechanisms, Surveillance and Chemoprevention. Wenqian Li, et al. Curr Oncol. 2022 Sep;29(9):6091-6114. PMC9498229, F1

Caption: The involvement of cytokine-related signaling pathways in colitis-associated CRC. (A) Binding of IL-23 to IL-23R activates the downstream JAK/STAT pathway to release IL-17A, IL-21, IL-22 from Th17 cells, exerting proinflammatory and protumor effects. (B–E) Several factors such as S1P, IL-22, IL-6, VEGF contribute to phosphorylation of STAT3 that upregulates Bcl-x and Caspase 3, downregulate Bcl-xl to inhibit apoptosis. (F) Kynurenine pathway metabolites rapidly activate PI3K/AKT signaling which then promotes β-catenin translocate to the nucleus, where β-catenin can form transcription complex with YAP and TCF4. (G–I) Proinflammatory stimuli including TNF-α, IL-1β and LPS can participate in tumor initiation and development through boosting the downstream molecule NF-κB activity. (J) PGE2 activates PI3K/AKT/PPAR-δ signaling to promote cell survival, thus increasing tumor burden.
